Category: Asthma, Nasal Polyps, And Aspirin Intolerance
Organism: Homo sapiens
Source: DisGeNet, disease

Members (2):
- PTGER2, TBX21